ZNF614 (zinc finger protein 614)
Signalling relations curated in SPIKE. Organism: Homo sapiens.

Upstream: MYC activates (+) ZNF614 by transcription regulation. MYC putative target genes [Zeller 2006, PMID 17093053]